MIBiG BGC0003125: carnazolamide

Organism: Chryseobacterium carnipullorum DSM 25581 (NCBI taxon 1124835)
Biosynthetic class: ribosomal, RiPP (RiPP type Other; dehydrazole; precursor peptide CccA, core AASCQSTSSTCVTVP)
Locus: FRCD01000019.1, positions 46150-57773. Evidence linking the locus to the compound: Heterologous expression [doi:10.1038/s41467-023-43604-5]
Annotation: completeness complete, quality questionable, entry retired (validation failed).

Compounds
- carnazolamide

Annotated genes
- CccA: precursor

References: doi:10.1038/s41467-023-43604-5